Drug: Divozilimab (INN)
KEGG drug D12747

[Properties]
- Type: Peptide Monoclonal antibody
- Sequence: (Heavy chain) EVQLVQPGAE VVKPGASVKV SCKASGYTFT SYNMHWVRQA PGRGLEWMGA IYPGNGDTSY NQKFKGRVTM TRDKSTSTVY MELSSLRSED TAVYYCARST YYGGDWYFNV WGQGTLVTVS SASTKGPSVF PLAPSSKSTS GGTAALGCLV KDYFPEPVTV SWNSGALTSG VHTFPAVLQS SGLYSLSSVV TVPSSSLGTQ TYICNVNHKP SNTKVDKRVE PKSCDKTHTC PPCPAPELLG GPSVFLFPPK PKDTLMISRT PEVTCVVVDV SHEDPEVKFN WYVDGVEVHN AKTKPREEQY NSTYRVVSVL TVLHQDWLNG KEYKCKVSNK ALPAPIEKTI SKAKGQPREP QVYTLPPSRE EMTKNQVSLT CLVKGFYPSD IAVEWESNGQ PENNYKTTPP VLDSDGSFFL YSKLTVDKSR WQQGNVFSCS VMHEALHNHY TQKSLSLSPG K (Light chain) QIVLSQSPAI LSASPGERVT LTCRASSSVS YIHWFQQKPG KAPKPLIYAT SNLASGVPSR FSGSGSGTDF SLTISRVEPE DFAVYYCQQW TSNPPTFGGG TKVEIKRTVA APSVFIFPPS DEQLKSGTAS VVCLLNNFYP REAKVQWKVD NALQSGNSQE SVTEQDSKDS TYSLSSTLTL SKADYEKHKV YACEVTHQGL SSPVTKSFNR GEC (Disulfide bridge: H22-H96, H148-H204, H224-L213, H230-H'230, H233-H'233, H265-H325, H371-H429, H'22-H'96, H'148-H'204, H'224-L'213, H'265-H'325, H'371-H'429, L23-L87, L133-L193, L'23-L'87, L'133-L'193)

[Efficacy]
- Immunomodulator, Anti-CD20 antibody

[Targets]
- CD20

[Pathways of the targets]
- Hematopoietic cell lineage (hsa04640)

[Classification]
- Anatomical Therapeutic Chemical (ATC) classification > L ANTINEOPLASTIC AND IMMUNOMODULATING AGENTS > L04 IMMUNOSUPPRESSANTS > L04A IMMUNOSUPPRESSANTS > L04AG Monoclonal antibodies > L04AG15 Divozilimab
- Target-based classification of drugs > Cell surface molecules and ligands > Other cell surface molecules > CD molecules > CD20

[Comment]
- ATC code: L04AG15

[Cross-references]
- CAS: 2254061-60-2
- PubChem: 497621160
